Causal activity model. Organism: Homo sapiens.

1. transmembrane protein transporter activity, enabled by TIMM23 [PMID 29301859]
   input: STARD7 [PMID 29301859]
   occurs in: mitochondrial inner membrane [PMID 25997101]
   part of: protein import into mitochondrial intermembrane space [PMID 29301859]
   directly positively regulates (+) step 4 (PARL serine-type endopeptidase activity) [PMID 29301859]

2. transmembrane protein transporter activity, enabled by TOM complex [PMID 29301859]
   input: STARD7 [PMID 29301859]
   occurs in: mitochondrial outer membrane [PMID 29301859]
   part of: protein import into mitochondrial intermembrane space [PMID 29301859]
   provides input for step 3 (mitochondrial processing peptidase complex metalloendopeptidase activity) [PMID 29301859]

3. metalloendopeptidase activity, enabled by mitochondrial processing peptidase complex (made of PMPCA, PMPCB) [PMID 29301859]
   input: STARD7 [PMID 29301859]
   occurs in: mitochondrial matrix [PMID 29301859]
   part of: mitochondrial protein processing [PMID 29301859]
   provides input for step 4 (PARL serine-type endopeptidase activity) [PMID 29301859]

4. serine-type endopeptidase activity, enabled by PARL [PMID 29301859]
   input: STARD7 [PMID 29301859]
   occurs in: mitochondrial inner membrane [PMID 29301859]
   part of: mitochondrial protein processing [PMID 29301859]
   directly positively regulates (+) step 6 (STARD7 phosphatidylcholine transfer activity) [PMID 29301859]

5. ATP-dependent peptidase activity, enabled by YME1L1 [PMID 29301859]
   input: STARD7 [PMID 29301859]
   occurs in: mitochondrial inner membrane [PMID 29301859]
   part of: mitochondrial protein catabolic process [PMID 29301859]
   directly negatively regulates (-) step 6 (STARD7 phosphatidylcholine transfer activity) [PMID 29301859]

6. phosphatidylcholine transfer activity, enabled by STARD7 [PMID 20042613]
   phosphatidylcholine(1+) (located in mitochondrial outer membrane) => phosphatidylcholine(1+) (located in mitochondrial inner membrane) [PMID 20042613]
   occurs in: mitochondrial intermembrane space [PMID 29301859]
   part of: intermembrane phospholipid transfer (part of phosphatidylcholine metabolic process (part of inner mitochondrial membrane organization)) [PMID 29301859]

7. phosphatidylcholine transfer activity, enabled by STARD7 [PMID 28821867]
   phosphatidylcholine(1+) (located in endoplasmic reticulum membrane) => phosphatidylcholine(1+) (located in mitochondrial outer membrane) [PMID 28821867]
   occurs in: mitochondrial outer membrane [PMID 28821867]
   part of: intermembrane phospholipid transfer [PMID 28821867]

Gene products: PARL, PMPCA, PMPCB, STARD7, TIMM23, YME1L1

Model: PC transfer by STARD7 mitochondrial intermembrane space (Human)